MNXR112097: cinchonidinone:NADPH oxidoreductase

Reaction: Cinchonidine + NADP(+) = H(+) + Cinchonidinone + NADPH
Mass and charge balanced.
Compounds:
- Cinchonidine (MNXM1371770; keggC:C11379), C19H22N2O, charge 0, SMILES C=C[C@H]1CN2CCC1C[C@H]2[C@H](O)C1=CC=NC2=CC=CC=C21
- NADP(+) (MNXM5; chebi:58349), C21H25N7O17P3, charge -3, SMILES NC(=O)C1=CC=C[N+]([C@@H]2O[C@H](COP(=O)([O-])OP(=O)([O-])OC[C@H]3O[C@@H](N4C=NC5=C4N=CN=C5N)[C@H](OP(=O)([O-])[O-])[C@@H]3O)[C@@H](O)[C@H]2O)=C1
- H(+) (MNXM1; mnx:PROTON), H, charge 1, SMILES [H+]
- Cinchonidinone (MNXM5671; chebi:80767), C19H20N2O, charge 0, SMILES C=C[C@H]1CN2CCC1C[C@@H]2C(=O)C1=CC=NC2=CC=CC=C21
- NADPH (MNXM738702; chebi:57783), C21H26N7O17P3, charge -4, SMILES NC(=O)C1=CN([C@@H]2O[C@H](COP(=O)([O-])OP(=O)([O-])OC[C@H]3O[C@@H](N4C=NC5=C4N=CN=C5N)[C@H](OP(=O)([O-])[O-])[C@@H]3O)[C@@H](O)[C@H]2O)C=CC1

The same reaction in each source database:
- KEGG R08563 (cinchonidinone:NADPH oxidoreductase): Cinchonidinone + NADPH + H+ <=> Cinchonidine + NADP+
- ModelSEED rxn14016 (Cinchonidinone:NADPH oxidoreductase; R08563): NADPH + H+ + Cinchonidinone = NADP + Cinchonidine
